Pathway: L-histidine biosynthesis
Organism: Clostridium botulinum (strain ATCC 19397 / Type A)

Class: Amino-acid biosynthesis

Sub-pathway: L-histidine from 5-phospho-alpha-D-ribose 1-diphosphate
Step 1 of 9: ATP phosphoribosyltransferase, gene hisG (CLB_1586), UniProt A7FU76, EC 2.4.2.17
  1-(5-phospho-beta-D-ribosyl)-ATP + diphosphate = 5-phospho-alpha-D-ribose 1-diphosphate + ATP [RHEA:18473]
  Location: Cytoplasm
  Evidence for the pathway: by sequence model
Step 2 of 9: Phosphoribosyl-ATP pyrophosphatase, gene hisE (CLB_1594), UniProt A7FU84, EC 3.6.1.31
  1-(5-phospho-beta-D-ribosyl)-ATP + H2O = 1-(5-phospho-beta-D-ribosyl)-5'-AMP + diphosphate + H(+) [RHEA:22828]
  Location: Cytoplasm
  Evidence for the pathway: by sequence model
Step 3 of 9: Phosphoribosyl-AMP cyclohydrolase, gene hisI (CLB_1593), UniProt A7FU83, EC 3.5.4.19
  1-(5-phospho-beta-D-ribosyl)-5'-AMP + H2O = 1-(5-phospho-beta-D-ribosyl)-5-[(5-phospho-beta-D-ribosylamino)methylideneamino]imidazole-4-carboxamide [RHEA:20049]
  Cofactors: Mg(2+), Zn(2+)
  Location: Cytoplasm
  Function: Catalyzes the hydrolysis of the adenine ring of phosphoribosyl-AMP.
  Evidence for the pathway: by sequence model
Step 4 of 9: 1-(5-phosphoribosyl)-5-[(5-phosphoribosylamino)methylideneamino] imidazole-4-carboxamide isomerase, gene hisA (CLB_1590), UniProt A7FU80, EC 5.3.1.16
  1-(5-phospho-beta-D-ribosyl)-5-[(5-phospho-beta-D-ribosylamino)methylideneamino]imidazole-4-carboxamide = 5-[(5-phospho-1-deoxy-D-ribulos-1-ylimino)methylamino]-1-(5-phospho-beta-D-ribosyl)imidazole-4-carboxamide [RHEA:15469]
  Location: Cytoplasm
  Evidence for the pathway: by sequence model
Step 5 of 9: Imidazole glycerol phosphate synthase subunit HisF, gene hisF (CLB_1592), UniProt A7FU82, EC 4.3.2.10
  5-[(5-phospho-1-deoxy-D-ribulos-1-ylimino)methylamino]-1-(5-phospho-beta-D-ribosyl)imidazole-4-carboxamide + L-glutamine = D-erythro-1-(imidazol-4-yl)glycerol 3-phosphate + 5-amino-1-(5-phospho-beta-D-ribosyl)imidazole-4-carboxamide + L-glutamate + H(+) [RHEA:24793]
  Location: Cytoplasm
  Function: IGPS catalyzes the conversion of PRFAR and glutamine to IGP, AICAR and glutamate. The HisF subunit catalyzes the cyclization activity that produces IGP and AICAR from PRFAR using the ammonia provided by the HisH subunit.
  Evidence for the pathway: by sequence model
Step 6 of 9: Imidazoleglycerol-phosphate dehydratase, gene hisB (CLB_1588), UniProt A7FU78, EC 4.2.1.19
  D-erythro-1-(imidazol-4-yl)glycerol 3-phosphate = 3-(imidazol-4-yl)-2-oxopropyl phosphate + H2O [RHEA:11040]
  Location: Cytoplasm
  Evidence for the pathway: by sequence model
Step 7 of 9: Histidinol-phosphate aminotransferase, gene hisC (CLB_1591), UniProt A7FU81, EC 2.6.1.9
  L-histidinol phosphate + 2-oxoglutarate = 3-(imidazol-4-yl)-2-oxopropyl phosphate + L-glutamate [RHEA:23744]
  Cofactors: pyridoxal 5'-phosphate
  Evidence for the pathway: by sequence model
